Pathway figure: Alteration of DAMPs after TBI leads to multi-organ pathological and systemic changes
Paper: Role of damage-associated molecular patterns in the pathogenesis and therapeutics of traumatic brain injury. Bowen Sun, et al. Burns Trauma. 2025;13(NA). PMC12526888, F4
Automatic matches of the figure's words to Homo sapiens gene names (unchecked): CRH, S100B, HMGB1, IL33, APOE

Caption: Alteration of DAMPs after TBI leads to multi-organ pathological and systemic changes. The primary injury in TBI leads to the overproduction of DAMPs. This excessive release of DAMPs triggers an inflammatory response that is detrimental to brain cells. The activation of microglia and astrocytes, alongside neuronal injury, further exacerbates secondary brain injury, manifesting as oxidative stress, cell death, excitotoxicity, BBB dysfunction, brain edema, and neuroinflammation. During the early stages of secondary brain injury, the immune response in the brain predominates; however, the peripheral immune response subsequently influences the entire body. The HPA axis and ANS may affect the immune response following TBI. On one hand, neurohormones weaken innate immunity and increase the risk of bacterial or aseptic infections in patients with TBI. On the other hand, extracellular vesicles (EVs) carrying DAMPs released by nerve cells can be distributed through various bodily fluids, including blood, lymph, and urine, leading to systemic pathological changes. Pulmonary complications are often among the most serious and frequent consequences of TBI. Respiratory failure associated with ALI has a notably high mortality rate. NPE exacerbates dyspnea in patients with TBI, potentially linked to the MAPK–NFκB inflammatory pathway triggered by S100B and HMGB1 in the lungs; changes in liver function following TBI are characterized by increased SAA1. As hepatocytes are the primary source of SAA1, its elevation serves as a damage marker in patients with TBI. Furthermore, within 12–24 h post-TBI, increased liver enzyme activity (ALT and AST) reflects hepatic injury. Numerous experimental and clinical studies indicate that, during acute and chronic hepatitis, the expression of HMGB1 and IL-33, along with that of their receptors RAGE and ST2, respectively, is significantly upregulated. It can be speculated that, in the long-term pathological phase of secondary brain injury, the onset and progression of hepatitis are related to the transport of DAMPs from the CNS to the entire body via EVs after TBI; TBI also impacts kidney function, where elevated renal load following systemic vasoconstriction may heighten the risk of AKI. Impaired kidney function could disrupt fluid balance within the body, exacerbating cerebral edema and increasing the risk of systemic edema. Kidney diseases that are closely associated with the overexpression of multiple HSP subtypes, including HSP70, HSP90, and HSP27, include chronic glomerulonephritis, ischemic and toxic AKI, and obstructive nephropathy. EVs laden with DAMPs can circulate throughout the body via various fluids, underscoring the close relationship between post-TBI renal functional changes and DAMP transport; the heart is subject to numerous cardiovascular abnormalities, including ECG changes, arrhythmias, and the release of cardiac injury biomarkers. Severely affected patients with TBI may exhibit LVD, reduced left ventricular ejection fraction, NSM, and abnormal heart rates, indicating persistent autonomic dysfunction. The binding of HMGB1 to TLR4 on cardiomyocytes and endothelial cells is a significant contributor to hypertension following TBI; gastrointestinal function after TBI is primarily characterized by mucosal damage and intestinal flora imbalance. The inflammatory factors and chemokines released into the gastrointestinal tract due to heightened neuroinflammation are critical causes of mucosal damage. The imbalance of intestinal flora is also influenced by the ANS, hindering the digestion and absorption processes in patients with TBI, prolonging disease duration, and negatively impacting prognosis. Consequently, TBI involves multi-organ damage throughout the body via the HPA axis, ANS, and immune system. Importantly, DAMPs within the brain can be transported to various organs via EVs, which play a crucial role in this process. HPA hypothalamic–pituitary–adrenal axis, ANS autonomic nervous system, EVs extracellular vesicles, ALI acute lung injury, NPE neurogenic pulmonary edema, SAA1 serum amyloid protein A1, ALT alanine aminotransferase, AST aspartate aminotransferase, CNS central nervous system, RAGE receptor of advanced glycation, BBB blood–brain barrier, DAMPs damage-associated molecular patterns, TBI traumatic brain injury, HPA hypothalamic–pituitary–adrenal, ANS autonomic nervous system, EVs extracellular vesicles, NPE neurogenic pulmonary edema, AKI acute kidney injury, ECG electrocardiogram, LVD left ventricular dysfunction, NSM neurogenic stunned myocardium
